# SCO2209 regulon

Organism: Streptomyces coelicolor A3(2)
Source: Abasy Atlas

Activated targets (1):
- SCO2209, transcriptional regulator: weak evidence

Repressed targets (1):
- SCO2208, carboxylesterase: weak evidence
